isovitexin
Rattus norvegicus, Comparative Toxicogenomics Database, MeSH C049772

Isovitexin results in increased expression of protein:
- Cyp1a1 (PMID 37263555)

Interactions in context:
- isovitexin inhibits the reaction [TNF protein results in decreased expression of AHR protein] (PMID 37263555)
- isovitexin results in increased expression of and results in increased activity of AHR protein (PMID 37263555)
- [isovitexin results in increased expression of and results in increased activity of AHR protein] which results in increased expression of CYP1A1 protein (PMID 37263555)
- 2-methyl-2H-pyrazole-3-carboxylic acid (2-methyl-4-o-tolylazophenyl)amide inhibits the reaction [isovitexin results in increased expression of CYP1A1 protein] (PMID 37263555)
- 2-methyl-2H-pyrazole-3-carboxylic acid (2-methyl-4-o-tolylazophenyl)amide inhibits the reaction [isovitexin inhibits the reaction [TNF protein results in increased expression of IL1B protein]] (PMID 37263555)
- isovitexin inhibits the reaction [TNF protein results in increased expression of IL1B protein] (PMID 37263555)
- 2-methyl-2H-pyrazole-3-carboxylic acid (2-methyl-4-o-tolylazophenyl)amide inhibits the reaction [isovitexin inhibits the reaction [TNF protein results in increased expression of IL6 protein]] (PMID 37263555)
- isovitexin inhibits the reaction [TNF protein results in increased expression of IL6 protein] (PMID 37263555)
- 2-methyl-2H-pyrazole-3-carboxylic acid (2-methyl-4-o-tolylazophenyl)amide inhibits the reaction [isovitexin inhibits the reaction [TNF protein results in increased expression of NFKBIA protein]] (PMID 37263555)
- isovitexin inhibits the reaction [TNF protein results in increased phosphorylation of NFKBIA protein] (PMID 37263555)
- 2-methyl-2H-pyrazole-3-carboxylic acid (2-methyl-4-o-tolylazophenyl)amide inhibits the reaction [isovitexin inhibits the reaction [TNF protein results in decreased expression of OCLN protein]] (PMID 37263555)
- isovitexin inhibits the reaction [TNF protein results in decreased expression of OCLN protein] (PMID 37263555)
- 2-methyl-2H-pyrazole-3-carboxylic acid (2-methyl-4-o-tolylazophenyl)amide inhibits the reaction [isovitexin inhibits the reaction [TNF protein results in increased expression of RELA protein]] (PMID 37263555)
- isovitexin inhibits the reaction [TNF protein results in increased phosphorylation of RELA protein] (PMID 37263555)
- 2-methyl-2H-pyrazole-3-carboxylic acid (2-methyl-4-o-tolylazophenyl)amide inhibits the reaction [isovitexin inhibits the reaction [TNF protein results in decreased expression of TJP1 protein]] (PMID 37263555)
- isovitexin inhibits the reaction [TNF protein results in decreased expression of TJP1 protein] (PMID 37263555)
